Relations of Homo sapiens DMKN in Comparative Toxicogenomics Database, through Pathway Commons
Gene-to-gene relations here were derived automatically, often by joining two papers through a shared chemical. They need not mean that one gene acts on the other.

DMKN has its expression controlled by INS [PMID 28628672]; NOG [PMID 27188386]; PPARA [PMID 19710929].
DMKN is affected by 2,3,7,8-tetrachlorodibenzodioxine [PMID 20106945, 21632981]; 3-isobutyl-1-methyl-7H-xanthine [PMID 28628672]; Arsenic [PMID 32525701]; BKM120 [PMID 36139627]; CGP 52608 [PMID 28238834]; Resveratrol [PMID 23557933, 25888808]; S-(1,2-dichlorovinyl)-L-cysteine [PMID 35811015]; aflatoxin B1 [PMID 22100608, 27153756]; aldehyde [PMID 25014914]; aristolochic acid A [PMID 33212167]; benzo[a]pyrene [PMID 27901495]; bilirubin IXalpha [PMID 20196124]; bisphenol A [PMID 27685785, 28196854, 31601247, 32156529]; butanal [PMID 26079696]; cadmium atom [PMID 23369406]; calcitriol [PMID 26485663]; carbamazepine [PMID 25979313]; chromium(6+) [PMID 28596144]; copper(II) sulfate [PMID 19549813]; crocidolite asbestos [PMID 23917077, 29523930]; cyclosporin A [PMID 27989131]; dexamethasone [PMID 25047013, 28628672]; dorsomorphin [PMID 27188386]; ethyl methanesulfonate [PMID 23649840]; fulvestrant [PMID 31601247].
DMKN is affected by indometacin [PMID 28628672]; lipopolysaccharide [PMID 35811015]; methyl methanesulfonate [PMID 23649840]; paracetamol [PMID 26690555]; pentanal [PMID 26079696]; perfluorooctane-1-sulfonic acid [PMID 27153767]; pirinixic acid [PMID 19710929]; polychlorobiphenyl [PMID 21334430]; propanal [PMID 26079696]; sodium arsenite [PMID 29301061, 32844245]; sotorasib [PMID 36139627]; trametinib [PMID 36139627]; trichostatin A [PMID 27188386]; tris(2-butoxyethyl) phosphate [PMID 29024780]; tunicamycin [PMID 29453283]; urethane [PMID 28818685]; valproic acid [PMID 23527032, 25979313, 28001369, 29154799].
DMKN is in a complex with RORA.